Organism: Homo sapiens
Source: miRTarBase
Content: experimentally tested microRNA to target interactions; genes are those of the organism named

Weak evidence from HITS-CLIP, PMID 19536157 (17):
ARHGAP40 C19orf47 PMPCA MPPED1 NEUROD1 SIRPB2 ZCCHC8 PIANP NDUFV3 COX6B1 NEK8 MTHFD1L MOGAT1 LYRM7 KIF1C IL7R CYB561A3

Weak evidence from HITS-CLIP, PMID 21572407 (2):
- RFK (riboflavin kinase)
- CYB5B (cytochrome b5 type B)

Weak evidence from HITS-CLIP, PMID 22927820 (1):
- NT5C2 (5'-nucleotidase, cytosolic II)

Weak evidence from HITS-CLIP, PMID 23313552 (28):
ABHD18 BACE2 CCDC90B CEMIP2 CORO7 CRCP CYP27C1 DIPK2B DNAJC10 ENAH FLYWCH2 HEATR5A IYD KBTBD6 LARS1 MAP4K2 NIP7 NR3C1 ORMDL2 RBM23 SUSD1 TNRC6B TRAT1 TRPM7 TYRO3
VMA12 ZNF426 ZNF70

Weak evidence from HITS-CLIP, PMID 23824327 (115):
- AAK1 (AP2 associated kinase 1)
- ABL2 (ABL proto-oncogene 2, non-receptor tyrosine kinase)
- AGO3 (argonaute RISC catalytic component 3)
- ANKRD36 (ankyrin repeat domain 36)
- ARPC2 (actin related protein 2/3 complex subunit 2)
- ATXN3 (ataxin 3)
- BCL2L15 (BCL2 like 15)
- C22orf39 (chromosome 22 open reading frame 39)
- C8orf44-SGK3 (C8orf44-SGK3 readthrough)
- CCN6 (cellular communication network factor 6)
- CHCHD5 (coiled-coil-helix-coiled-coil-helix domain containing 5)
- CHST3 (carbohydrate sulfotransferase 3)
- CWF19L1 (CWF19 like cell cycle control factor 1)
- CYCS (cytochrome c, somatic)
- CYTIP (cytohesin 1 interacting protein)
- DDX19B (DEAD-box helicase 19B)
- DENND6A (DENN domain containing 6A)
- EIF2A (eukaryotic translation initiation factor 2A)
- EIF4E (eukaryotic translation initiation factor 4E)
- EMP2 (epithelial membrane protein 2)
- ERVMER34-1 (endogenous retrovirus group MER34 member 1, envelope)
- FAM153B (family with sequence similarity 153 member B)
- FAM9B (family with sequence similarity 9 member B)
- FAXC (failed axon connections homolog, metaxin like GST domain containing)
- FBLIM1 (filamin binding LIM protein 1)
- FBXL2 (F-box and leucine rich repeat protein 2)
- FBXO17 (F-box protein 17)
- FGFR1OP2 (FGFR1 oncogene partner 2)
- FLVCR1 (FLVCR choline and heme transporter 1)
- FXN (frataxin)
- GATAD1 (GATA zinc finger domain containing 1)
- GCLM (glutamate-cysteine ligase modifier subunit)
- GLTP (glycolipid transfer protein)
- GPR156 (G protein-coupled receptor 156)
- GRID1 (glutamate ionotropic receptor delta type subunit 1)
- HACD4 (3-hydroxyacyl-CoA dehydratase 4)
- HARBI1 (harbinger transposase derived 1)
- HAUS2 (HAUS augmin like complex subunit 2)
- HSPE1-MOB4 (HSPE1-MOB4 readthrough)
- HYCC2 (hyccin PI4KA lipid kinase complex subunit 2)
- IDE (insulin degrading enzyme)
- IVD (isovaleryl-CoA dehydrogenase)
- KCNN3 (potassium calcium-activated channel subfamily N member 3)
- KIF1B (kinesin family member 1B)
- KLB (klotho beta)
- LIPG (lipase G, endothelial type)
- LRPAP1 (LDL receptor related protein associated protein 1)
- LZIC (leucine zipper and CTNNBIP1 domain containing)
- MAN2A2 (mannosidase alpha class 2A member 2)
- MIOX (myo-inositol oxygenase)
- MMAB (metabolism of cobalamin associated B)
- MOB4 (MOB family member 4, phocein)
- MPV17L (MPV17 mitochondrial inner membrane protein like)
- MYADM (myeloid associated differentiation marker)
- MYO5A (myosin VA)
- MYO6 (myosin VI)
- NFKBID (NFKB inhibitor delta)
- NIFK (nucleolar protein interacting with the FHA domain of MKI67)
- NPHP1 (nephrocystin 1)
- NPHP3 (nephrocystin 3)
- NPR1 (natriuretic peptide receptor 1)
- NUBPL (NUBP iron-sulfur cluster assembly factor, mitochondrial)
- NUP62 (nucleoporin 62)
- OSTF1 (osteoclast stimulating factor 1)
- PAN2 (poly(A) specific ribonuclease subunit PAN2)
- PARP2 (poly(ADP-ribose) polymerase 2)
- PBOV1 (prostate and breast cancer overexpressed 1)
- PCBD2 (pterin-4 alpha-carbinolamine dehydratase 2)
- PDE6A (phosphodiesterase 6A)
- PDLIM3 (PDZ and LIM domain 3)
- PHLDA3 (pleckstrin homology like domain family A member 3)
- PIGO (phosphatidylinositol glycan anchor biosynthesis class O)
- PLIN3 (perilipin 3)
- POLR3A (RNA polymerase III subunit A)
- PRR13 (proline rich 13)
- PSMD1 (proteasome 26S subunit, non-ATPase 1)
- RABGAP1L (RAB GTPase activating protein 1 like)
- RBBP4 (RB binding protein 4, chromatin remodeling factor)
- RHCG (Rh family C glycoprotein)
- RPP14 (ribonuclease P/MRP subunit p14)
- SCIMP (SLP adaptor and CSK interacting membrane protein)
- SEC24D (SEC24 homolog D, COPII component)
- SGK3 (serum/glucocorticoid regulated kinase family member 3)
- SGSM1 (small G protein signaling modulator 1)
- SGTB (small glutamine rich tetratricopeptide repeat co-chaperone beta)
- SHE (Src homology 2 domain containing E)
- SLC28A1 (solute carrier family 28 member 1)
- SLC4A1 (solute carrier family 4 member 1 (Diego blood group))
- SMCR8 (SMCR8-C9orf72 complex subunit)
- SPPL3 (signal peptide peptidase like 3)
- SS18L1 (SS18L1 subunit of BAF chromatin remodeling complex)
- TIMM10 (translocase of inner mitochondrial membrane 10)
- TLR6 (toll like receptor 6)
- TMEM132B (transmembrane protein 132B)
- TMEM154 (transmembrane protein 154)
- TMIGD2 (transmembrane and immunoglobulin domain containing 2)
- TOMM40 (translocase of outer mitochondrial membrane 40)
- TRIM65 (tripartite motif containing 65)
- TRMT10C (tRNA methyltransferase 10C, mitochondrial RNase P subunit)
- TSPYL1 (TSPY like 1)
- TTC31 (tetratricopeptide repeat domain 31)
- TTPAL (alpha tocopherol transfer protein like)
- UBA5 (ubiquitin like modifier activating enzyme 5)
- UQCRB (ubiquinol-cytochrome c reductase binding protein)
- WDR5B (WD repeat domain 5B)
- WDR91 (WD repeat domain 91)
- YIPF4 (Yip1 domain family member 4)
- YME1L1 (YME1 like 1 ATPase)
- ZBTB43 (zinc finger and BTB domain containing 43)
- ZNF285 (zinc finger protein 285)
- ZNF34 (zinc finger protein 34)
- ZNF554 (zinc finger protein 554)
- ZNF573 (zinc finger protein 573)
- ZNF576 (zinc finger protein 576)
- ZNF724 (zinc finger protein 724)

Weak evidence from HITS-CLIP, PMID 27418678 (5):
- ZNF446 (zinc finger protein 446)
- RPL14 (ribosomal protein L14)
- SPTLC2 (serine palmitoyltransferase long chain base subunit 2)
- SSTR2 (somatostatin receptor 2)
- ATAD3C (ATPase family AAA domain containing 3C)

Weak evidence from HITS-CLIP, PMID 28735896 (1):
- ARHGAP31 (Rho GTPase activating protein 31)

Weak evidence from PAR-CLIP, PMID 20371350 (4):
SHLD2 NUBP1 ZNF268 MKI67

Weak evidence from PAR-CLIP, PMID 21572407 (4):
BAG4, LIN52, RHOC, TRAF1

Weak evidence from PAR-CLIP, PMID 22012620 (12):
- CHRNB1 (cholinergic receptor nicotinic beta 1 subunit)
- RDH11 (retinol dehydrogenase 11)
- RELCH (RAB11 binding and LisH domain, coiled-coil and HEAT repeat containing)
- ZMAT4 (zinc finger matrin-type 4)
- SLC25A16 (solute carrier family 25 member 16)
- MYO3A (myosin IIIA)
- OMD (osteomodulin)
- SEC14L5 (SEC14 like lipid binding 5)
- PPIC (peptidylprolyl isomerase C)
- PLXNA2 (plexin A2)
- VN1R1 (vomeronasal 1 receptor 1)
- CRISPLD2 (cysteine rich secretory protein LCCL domain containing 2)

Weak evidence from PAR-CLIP, PMID 22100165 (1):
- CACNG8 (calcium voltage-gated channel auxiliary subunit gamma 8)

Weak evidence from PAR-CLIP, PMID 22291592 (3):
- DUSP18 (dual specificity phosphatase 18)
- ALDOA (aldolase, fructose-bisphosphate A)
- LRRC58 (leucine rich repeat containing 58)

Weak evidence from PAR-CLIP, PMID 23446348 (19):
ZNF8 LNPEP IGF2BP1 FERMT2 SBNO1 ARHGAP42 ORAI2 TP53INP2 NPM3 FEM1B ARL5B SRSF10 NAA50 DNAJB6 H2AX NUCB1 FKBP14 DEK SPRING1

Weak evidence from PAR-CLIP, PMID 23592263 (4):
CSRP2, IFRD1, MAT1A, ZNF607

Weak evidence from PAR-CLIP, PMID 24398324 (1):
- PAGR1 (PAXIP1 associated glutamate rich protein 1)

Weak evidence from PAR-CLIP, PMID 26701625 (6):
- CCAR2 (cell cycle and apoptosis regulator 2)
- CGN (cingulin)
- CTDP1 (CTD phosphatase 1)
- NACC1 (nucleus accumbens associated 1)
- PLEKHM1 (pleckstrin homology and RUN domain containing M1)
- VASH1 (vasohibin 1)

Weak evidence from PAR-CLIP, PMID 27292025 (3):
RHOF RPA1 TMEM184B

microRNA: hsa-miR-6131
